Reaction: L-serine ammonia-lyase
KEGG reaction R00220

Equation
L-Serine <=> Pyruvate + Ammonia

Compounds
- Ammonia (C00014, NH3)
- Pyruvate (C00022, C3H4O3)
- L-Serine (C00065, C3H7NO3)

Substrate-product pairs
- Pyruvate / L-Serine (RC02600)

Pathways
- Glycine, serine and threonine metabolism (map00260)
- Metabolic pathways (map01100)
- Biosynthesis of secondary metabolites (map01110)
- Carbon metabolism (map01200)
- Biosynthesis of amino acids (map01230)

Modules
- Betaine degradation, bacteria, betaine => pyruvate (M00975)

Enzymes
- L-serine ammonia-lyase (EC 4.3.1.17)
- threonine ammonia-lyase (EC 4.3.1.19)

Orthologs
- L-serine dehydratase (sdaA, sdaB, K01752): human SDS; E. coli sdaA, sdaB, tdcG
- threonine dehydratase (ilvA, tdcB, K01754): budding yeast ILV1; Arabidopsis OMR1; E. coli tdcB, ilvA
- L-serine/L-threonine ammonia-lyase (SDS, SDH, K17989): human SDS, SDSL; budding yeast CHA1

Cross-references
- RHEA: 19172
